L-rhamnose degradation in Escherichia coli O17:K52:H18 (strain UMN026 / ExPEC)

Class: Carbohydrate degradation

Sub-pathway: glycerone phosphate from L-rhamnose
Step 1 of 3: L-rhamnose isomerase, gene rhaA (ECUMN_4431), UniProt B7NFK1, EC 5.3.1.14
  L-rhamnopyranose = L-rhamnulose [RHEA:23160]
  Cofactors: Mn(2+)
  Location: Cytoplasm
  Function: Catalyzes the interconversion of L-rhamnose and L-rhamnulose.
  Evidence for the pathway: by sequence model
Step 2 of 3: Rhamnulokinase, gene rhaB (ECUMN_4432), UniProt B7NFK2, EC 2.7.1.5
  L-rhamnulose + ATP = L-rhamnulose 1-phosphate + ADP + H(+) [RHEA:20117]
  Cofactors: Mg(2+)
  Function: Involved in the catabolism of L-rhamnose (6-deoxy-L-mannose). Catalyzes the transfer of the gamma-phosphate group from ATP to the 1-hydroxyl group of L-rhamnulose to yield L-rhamnulose 1-phosphate.
  Evidence for the pathway: by sequence model
Step 3 of 3: Rhamnulose-1-phosphate aldolase, gene rhaD (ECUMN_4430), UniProt B7NFK0, EC 4.1.2.19
  L-rhamnulose 1-phosphate = (S)-lactaldehyde + dihydroxyacetone phosphate [RHEA:19689]
  Cofactors: Zn(2+)
  Location: Cytoplasm
  Evidence for the pathway: by sequence model
